Reaction: peptidylproline (omega=180) residue (CHEBI:83834) => peptidylproline (omega=0) residue (CHEBI:83833)

Catalytic residues:
- Arg55 (Arg55 in PDB 1m9c chain A, CATH 2.40.100.10): electrostatic stabiliser, hydrogen bond donor, steric role
- Gln63 (Gln63 in PDB 1m9c chain A, CATH 2.40.100.10): electrostatic stabiliser, hydrogen bond acceptor, hydrogen bond donor
- Phe60 (Phe60 in PDB 1m9c chain A, CATH 2.40.100.10): polar/non-polar interaction, steric role
- Asn102 (Asn102 in PDB 1m9c chain A, CATH 2.40.100.10), main-C: electrostatic stabiliser, hydrogen bond acceptor, hydrogen bond donor
- Phe113 (Phe113 in PDB 1m9c chain A, CATH 2.40.100.10): polar/non-polar interaction, steric role
- Leu122 (Leu122 in PDB 1m9c chain A, CATH 2.40.100.10): polar/non-polar interaction, steric role
- His126 (His126 in PDB 1m9c chain A, CATH 2.40.100.10): polar/non-polar interaction, steric role

Mechanism proposal 1 (rating 3 of 3): The 'reaction' is only a rotation of a peptide bond preceding the substrate proline. The proline itself remains more or less stationary, with the N-terminal residues rotating anticlockwise 180 degrees. The catalysis is mainly through stabilisation of the transition state. There is also a steric clash between the side chain of the residue preceding the substrate Pro and Arg 55 in the trans conformation. (HIV-1 CA protein has a Gly residue in this position so binding of the trans conformation is more favourable compared to other substrates.)
Step 1. The enzyme stabilises the transition state of the isomerisation of peptidylproline omega=180 to peptidylproline omega=0.
Chemical components: overall reactant used, isomerisation reaction (not covered by named reactions), overall product formed
References: (PMID:12730686); (PMID:15229879); (PMID:14653737); (PMID:25585011); doi:10.1080/08927022.2014.919498

The enzyme is peptidylprolyl isomerase (cyclophilin-type) (EC 5.2.1.8), M-CSA entry 189. Reference protein: PPIA (P62937) of Homo sapiens (Human).
The cyclophilin family of enzymes catalyses the cis-trans isomerisation of peptide bonds preceding proline residues. This activity accelerates protein folding in vitro and may underlie some of the many roles of cyclophilins, which include signalling, mitochondrial function, chaperone activity, RNA splicing, stress response, gene expression and regulation of kinase activity. The biological activities of cyclophilin A (CypA) in humans include binding the HIV-1 CA protein in the virions and facilitating viral replication; the basis for this is unclear and isomerase activity is not required for HIV-1 infectivity.
